Decrease, Growth leads to Decreased, Reproductive Success
Key event relationship 2804, AOP-Wiki
Upstream event: Decrease, Growth
Downstream event: Decreased, Reproductive Success

Part of:
- Energy deposition from internalized Ra-226 decay lower oxygen binding capacity of hemocyanin (AOP 473)